# Cav1.2 voltage-gated calcium channel complex, CACNA2D4-CACNB2 variant
Organism: Homo sapiens
Complex Portal accession: CPX-8873
Also called: Calcium channel, L type, cardiac muscle complex; Cardiac muscle dihydropyridin receptor complex; Cardiac muscle VGCC complex
Assembly: Heterotetramer

Voltage‐gated calcium channel which reacts to membrane depolarization by opening to allow Ca2+ to move down an electrochemical gradient. The L-type, high voltage-activated Cav1.2 channel is responsible for excitation-contraction (E-C) coupling of cardiac and, to some extent, smooth muscle. It relays an excitatory depolarization in the T-tubular membrane to the calcium release channel in the sarcoplasmatic membrane. More specifically, rapid depolarization-induced conformational changes of the complex stimulates calcium efflux from the sarcoplasmatic reticulum through the Ryanodine 2 complex (CPX-3156) calcium release channel, which subsequently triggers the contractile apparatus until the calcium concentration is reduced again due to re-uptake into the sarcoplasmic reticulum by the Ca2+-ATPase, ATP2A1 (O14983).

Properties: Total molecular mass of 540 kDa. The complex is comprised of two distinct portions, a heart-shaped body and a 'finger' domain extending from a density at the tip ('nose') of the body domain. The transmembrane regions of the alpha1 subunits all share the canonical voltage-gated ion channel fold, consisting of four homologous repeats, each containing six transmembrane helices (S1-S6), are interwoven in a domain-swapped manner. The four sets of S5 and S6 segments enclose the central pore domain, which is responsible for the selective Ca2+ permeation. The S1-S4 segments in each repeat constitute the voltage sensing domains that undergo conformational shifts in response to membrane potential changes, transmitting the electric signals to pore gating. Beta subunits bind via their guanylate kinase domain to the alpha1 subunit, increasing folding of the channels and protecting the channels from endoplasmic reticulum‐associated proteasomal degradation. The alpha2delta subunit produces an additional increase in current density. Calmodulin binds to the Q motif of CACNA1C and acts as a Ca2+ sensor. Ca(2+)/CaM mediates a negative feedback regulation of the channel. CaBP1 (Q9NZU7) antagonizes the action of calmodulin by binding to the same sites in the C-terminal domain of CACNA1C.

Gene Ontology: L-type voltage-gated calcium channel complex (GO:1990454); calcium ion transmembrane transport (GO:0070588); positive regulation of muscle contraction (GO:0045933); calcium ion binding (GO:0005509); voltage-gated calcium channel activity (GO:0005245)

Components:
1. CACNB2 (Voltage-dependent L-type calcium channel subunit beta-2, UniProt Q08289), 1 copy
2. CACNA1C (Voltage-dependent L-type calcium channel subunit alpha-1C, UniProt Q13936), 1 copy
3. CACNA2D4 processed chain (Voltage-dependent calcium channel subunit alpha-2/delta-4, UniProt Q7Z3S7-PRO_0000304656), 1 copy
4. CACNA2D4 processed chain (Voltage-dependent calcium channel subunit alpha-2/delta-4, UniProt Q7Z3S7-PRO_0000304657), 1 copy

Disease: Timothy syndrome is a multi-system disorder characterized by cardiac, hand, facial and neurodevelopmental features that include QT prolongation, webbed fingers and toes, flattened nasal bridge, low-set ears, small upper jaw, thin upper lip, and characteristic features of autism or autistic spectrum disorders. Less than 20 cases have been reported worldwide. Timothy syndrome is caused by mutations in the CACNA1C gene and is inherited as autosomal dominant trait [MONDO:0010979].
Rhea reactions: RHEA:29671
Evidence: biological system reconstruction evidence based on homology evidence used in manual assertion (ECO:0005610)
References: PMID 16382099, PMID 16299511, PMID 34072954, PMID 27481713, PMID 15111104